Olfr206 (MGI:MGI:3030040)
GO-CAM causal activity model. Organism: Mus musculus.

Annotated activities:
- Or5ac24 acts causally upstream of or within G protein-coupled receptor signaling pathway [PMID 14611657]
- Or5ac24 acts causally upstream of or within sensory perception of smell [PMID 14611657]
- Or5ac24 has olfactory receptor activity [PMID 14611657]
Other statements:
- Or5ac24 (located in membrane) [PMID 14611657]